Increased intestinal monitor peptide level leads to Increased blood CCK level
Key event relationship 2029, AOP-Wiki
Upstream event: Increased intestinal monitor peptide level
Downstream event: Increased blood CCK level

Taxa (evidence): Homo sapiens (low), Macaca fascicularis (low), Rattus norvegicus (high), Mus musculus (high)
Life stages: All life stages (high)
Sex: Mixed (high)

Part of:
- Trypsin inhibition leading to pancreatic acinar cell tumors (AOP 316)

Description:
Pancreatic exocrine secretion is regulated mainly by cholecystokinin (CCK) via multiple mechanisms. In the digestive system, CCK is released by I cells located in the duodenal mucosa of the small intestine. CCK release is at least in part under negative or positive feedback regulation mediated by trypsin-sensitive CCK-releasing peptides.
In rats, CCK release from I cells is regulated actively by monitor peptide (MP) secreted from pancreatic acinar cells in the presence of nutritional protein in the duodenum [Graf R, 2006].
In the empty intestine, secreted MP binds to trypsin and thus maintained at low intestinal levels; in this situation, CCK release is suppressed. Once the gastric contents are transported to the small intestine, secretion of pancreatic juice including trypsin and MP is stimulated, where trypsin is used for digestion, and the level of free MP is subsequently increased. The increased free MP level stimulates CCK release from I cells via MP receptors, and the resulting increase in CCK stimulates pancreatic exocrine secretion including MP. The resulting increased level of MP directly stimulates I cells to release CCK further; this positive feedback regulation might be continued as long as duodenal contents remain to consume trypsin for proteolysis.
Meanwhile, soon after nutritional protein is digested, free MP and excessive trypsin binds together to be subsequently degraded followed by decreases in blood level of CCK and pancreatic secretion. However, after ingestion of trypsin inhibitors, the intestinal concentration of MP is increased continuously with positive feedback manner due to inhibition of its degradation by trypsin.
On the other hand, in mammalian species including rodents, negative feedback regulation of trypsin secretion is mediated by trypsin-sensitive luminal CCK-releasing peptide (LCRF) secreted from the mucosa of the upper intestine into the intestinal lumen in response to dietary components such as amino acids and peptides. LCRF directly stimulates I cells to secrete CCK, with a resulting increase in trypsin secretion from pancreatic acinar cells, and trypsin then degrades LCRF, indicating negative feedback regulation of trypsin-mediated CCK release.

Weight of evidence:
TBD

Biological plausibility:
Regulation of pancreatic secretion
Pancreatic exocrine secretion is controlled mainly by the gastrointestinal hormone cholecystokinin (CCK), which is secreted by CCK-producing I cells located in the mucosa of the small intestine. Multiple mechanisms are involved in the stimulation of CCK release [Wang BJ and Cui ZJ, 2007; Caron J et al, 2017].
Regulation of CCK release mediated by monitor peptide (MP) in rats
In rats, CCK release from I cells in the duodenal mucosa of the small intestine is regulated actively by MP [Miyasaka K et al, 1989a; Fushiki T et al, 1989; Iwai K et al, 1988; Miyasaka K and Funakoshi A, 1998], which consists of 61 amino acids with a molecular weight of approximately 6000. It was first purified from rat pancreatic juice, and its amino acid sequence was subsequently determined [Iwai K et al, 1987].
In the empty intestine, secreted MP is bound to trypsin and thus free MP is maintained at a low level in the intestine; in this situation, CCK release is suppressed. However, after the gastric contents are transported to the small intestine, proteases are postulated to be used for protein hydrolysis, allowing the amount of free MP to increase [Iwai K et al, 1988; Liddle RA, 1995; Miyasaka K and Funakoshi A, 1998; Graf R, 2006]. The increased MP stimulates mucosal I cells to release CCK via their surface MP receptors, stimulating pancreatic exocrine secretion [Liddle RA et al, 1992; Guan D et al, 1990; Cuber JC et al, 1990]. MP binds to the surface of CCK-immunoreactive mucosal cells in the small intestine [Yamanishi R et al, 1993a; Yamanishi R et al, 1993b]. After proteolysis of the intestinal contents, the luminal level of free trypsin is increased, which causes the luminal MP level to return to a low level, followed by a decrease in CCK release [Liddle RA, 1995; Miyasaka K and Funakoshi A, 1998; Graf R, 2006].
Another role of MP as a pancreatic secretory trypsin inhibitor (TI)
Similar to other pancreatic soluble TIs, MP forms complexes with trypsin in the empty intestine to prevent auto-injury by trypsin [Lin YZ et al, 1990; Voet D and Voet JG, 1995]. Once TI is ingested, TI–trypsin complexes are formed, and the intestinal level of free MP is increased to stimulate CCK release [Yamanishi R et al, 1993b], increasing the blood CCK level even on an empty intestine. TIs other than MP show no effect on CCK release [Miyasaka K, 1989a; Tsuzuki S, 1991].
Effects of TIs on MP-mediated CCK release
In contrast, once TIs are ingested, the intestinal concentration of MP is increased due to inhibition of its binding with trypsin and degradation, and the increased MP directly stimulates I cells to release CCK into the blood. In turn, the increased CCK stimulates pancreatic acinar cells to secrete MP as well as pancreatic enzymes, and the secretion of MP further upregulates CCK release via a positive feedback mechanism, especially under trypsin inhibition [Wang BJ and Cui ZJ, 2007; Liddle RA, 1995; Miyasaka K and Funakoshi A, 1998; Liddle RA, 1995].
Some studies have reported that intraduodenal injection of MP stimulates CCK release in rats with external biliary and pancreatic fistulae [Miyasaka K et al, 1989a; Longnecker DS, 1987].
Raw soya flour containing TIs and protease inhibitors such as camostat directly inhibit trypsin activity, and rats treated with these agents showed an increased blood level of CCK [Liddle RA et al, 1984; Goke B et al, 1986; Calam J et al, 1987; Douglas BR et al, 1989; Cuber JC et al, 1990; Playford RJ et al, 1993; Obourn JD et al, 1997; Tashiro M et al, 2004; Komarnytsky S et al, 2011] . The mechanism underlying the increase in CCK release by TIs is thought to involve an increase in the intestinal MP level resulting from trypsin inhibition [Iwai K et al, 1988; Cuber JC et al, 1990; Miyasaka K et al, 1989a].
CCK
CCK is a peptide hormone secreted by I cells located in the mucosa of the small intestine, and it regulates pancreatic exocrine secretion. CCK is secreted as peptide prohormone consisting of 150 amino acids. Several CCK isoforms exist, composed of different numbers of amino acids due to post-transcriptional modifications, although the amino acid sequence of the C-terminal end is common among these isoforms [Rehfeld JF, 2017; Wang BJ and Cui ZJ, 2007].
In addition, MP receptors are thought to be expressed on I cells, based on the findings that MP binds to CCK-positive cells in the mucosa of the small intestine, and this binding is inhibited by TIs [Yamanishi R et al, 1993a; Yamanishi R et al, 1993b].

Empirical evidence:
MP at concentrations ranging from 3 x 10-12 to 3 x 10-8 M stimulated CCK release from isolated mucosal cells from the rat duodenum in a dose-dependent manner with highest level at 15 minutes after stimulation [Bouras EP et al, 1992].
MP at a concentration range of 2–12 µg/mL induced within a few minutes a dose-dependent transient increase in portal CCK-like immunoreactivity in isolated vascularly perfused rat duodenum/ jejunum [Cuber JC et al, 1990].
In rats with biliary and pancreatic fistula, duodenal infusion of MP at 0.9 µg/rat increased pancreatic secretion and the plasma CCK level [Miyasaka K et al, 1989a].
Sorted CCK-positive rat intestinal mucosal cells stimulated with 30nM MP increased the secretion of CCK in a time-dependent manner starting at 5 min after the start of MP incubation [Liddle RA et al, 1992].

Uncertainties and inconsistencies:
TBD

Known modulating factors:
In addition to by MP in rats, CCK release from duodenal I cells is stimulated by gastric contents containing fatty acids and amino acids, either directly by specific receptors such as Ca-sensing receptors and the G protein-coupled receptor GPR93 or indirectly by luminal CCK-releasing factors (LCRF) in rats and humans[Caron J et al, 2017]. In humans, LCRF is released from intestinal mucosal cells in response to amino acids and fatty acids, and the LCRF mediate negative feedback regulation of CCK release via LCRF degradation by trypsin [Wang BJ and Cui ZJ, 2007].

Quantitative understanding:
TBD

Response-response relationship:
MP at concentrations ranging from 3 x 10-12 to 3 x 10-8 M stimulated mucosal cells isolated from the rat duodenum to release CCK in a dose-dependent manner [Bouras EP et al, 1992].
MP at a concentration range of 2–12 µg/mL induced a dose-dependent transient increase in portal CCK-like immunoreactivity in isolated vascularly perfused rat duodeojejunum MP at 36 µg/mL showed lower CCK release [Cuber JC et al, 1990].

Time scale:
MP stimulated CCK release from isolated mucosal cells from the rat duodenum, sorted CCK-positive rat intestinal mucosal cells, or isolated vascularly perfused rat duodenum/jejunum after or within several minutes from the incubation [Liddle RA et al, 1992; Bouras EP et al, 1992; Cuber JC et al, 1990].

Feedback loops:
In rodents, monitor peptide, a pancreatic secretory trypsin inhibitor, is secreted by pancreatic acinar cells along with trypsin and other digestive enzymes stimulated by CCK [Iwai K et al, 1988; Tsuzuki S et al, 1991]. Because MP binds tightly to trypsin [Voet D and Voet JG, 1995], trypsin inhibition increases the intraluminal concentration of MP in a positive feedback manner [Liddle RA et al, 1984; Wang BJ and Cui ZJ, 2007].
Meanwhile, in mammalian species including rodents, TIs might stimulate CCK release into the bloodstream via an increased luminal concentration of trypsin-sensitive CCK-releasing peptides secreted by duodenal mucosal cells [Miyasaka K et al, 1989c; Lu L et al, 1989; Guan D et al, 1990; Owyang C, 1994; Liddle RA, 1995; Spannagel AW et al, 1996; Herzig KH et al, 1996; Miyasaka K and Funakoshi A, 1998; Marchbank T et al, 1998; Li Y et al, 2000; Owyang C, 1999; Wang Y et al, 2002] . Increased blood level of CCK does not stimulate further secretion of LCRF different from the positive feedback regulation of CCK release by MP.

Taxonomic applicability:
Monitor peptide and related peptides with trypsin inhibitory activity
Pancreatic secretory trypsin inhibitors (PSTIs) are found in the pancreatic juice of multiple mammalian species, including rodents and humans [Greene LJ et al, 1968; Pubols MH et al, 1974; Eddeland A and Ohlsson K, 1976; Kikuchi N et al, 1985]. Secreted PSTIs bind tightly to trypsin to protect against trypsin-induced auto-injury in the pancreas and intestinal tracts [Voet D and Voet JG, 1995].
In rats, two types of PSTIs have been isolated: monitor peptide (MP, also known as PSTI-I) and PSTI-II [Tsuzuki S et al, 1991; Tsuzuki S et al, 1992]. Both are similar in amino acid sequence; however, the former directly stimulates CCK release from intestinal I cells via their surface MP receptors, whereas the latter does not [Miyasaka K et al, 1989b; Yamanishi R et al, 1993a]. Human PSTIs do not directly stimulate CCK release from intestinal mucosal cells [Miyasaka K et al, 1989a]. PSTIs from other mammalian species including dogs and pigs might neither directly stimulate CCK release although no related reports are found.
Species differences in the mechanism of CCK release
Pancreatic exocrine secretion is controlled mainly by CCK released into the bloodstream from intestinal mucosal I cells of the small intestine in response to the gastric contents transported to the intestine [Singer MV and Niebergall-Roth E, 2009; Rehfeld JF, 2017]. Peptides released from gastrointestinal digestion, along with fatty acids, are the main stimuli of CCK release involving several direct and indirect pathways [Caron J et al, 2017].
In humans and canines, amino acids and fatty acids in the gastric contents transported to the small intestine play a major role in stimulating CCK release, which regulates pancreatic exocrine secretion, but MP is not involved in exocrine regulation [Wang BJ and Cui ZJ, 2007].
In rats, in contrast to other mammalian species, MP secreted by pancreatic acinar cells plays a major role in protein-stimulated CCK release [Iwai K et al, 1988; Fushiki T et al, 1989]. Ingestion of TIs increases the intestinal level of MP, especially after all nutrient protein is digested in the intestines, causing a subsequent increase in the blood level of CCK. Increased levels of CCK stimulate pancreatic exocrine secretion of proteins including MP, which in turn further increases the release of CCK. This positive feedback response associated with MP secretion might lead to continuously elevated plasma levels of CCK [Liddle RA, 1995].
Species differences in CCKs
Several isoforms of CCK, including CCK-83, -58, -39, -33, -22, and -8, have been identified, and there are species differences in CCK isoforms (e.g., CCK-33, -22 and -58 are expressed in humans, CCK-58 in dogs, CCK-8, -33 and -58 in cats, CCK-22, -58, -3 and -8 in pigs, CCK-22 and -8 in rabbits, and CCK-58 in rats). All of these CCK isoforms have a highly conserved region of amino acids, and all are ligands of CCK1 receptors [Wang BJ and Cui ZJ, 2007].

References:
1. Bouras EP, Misukonis MA, Liddle RA: Role of calcium in monitor peptide-stimulated cholecystokinin release from perfused intestinal cells. Am J Physiol 262:G791-6,1992
2. Calam J, Bojarski JC, Springer CJ: Raw soya-bean flour increases cholecystokinin release in man. Br J Nutr 58:175-179,1987
3. Caron J, Domenger D, Dhulster P, Ravallec R, Cudennec B: Protein digestion-derived peptides and the peripheral regulation of food intake. Front Endocrinol (Lausanne) 8:85,2017
4. Cuber JC, Bernard G, Fushiki T, Bernard C, Yamanishi R, Sugimoto E, Chayvialle JA: Luminal CCK-releasing factors in the isolated vascularly perfused rat duodenojejunum. Am J Physiol 259:G191-197,1990
5. Douglas BR, Woutersen RA, Jansen JB, de Jong AJ, Rovati LC, Lamers CB: Modulation by CR-1409 (lorglumide), a cholecystokinin receptor antagonist, of trypsin inhibitor-enhanced growth of azaserine-induced putative preneoplastic lesions in rat pancreas. Cancer Res 49:2438-2441,1989
6. Eddeland A, Ohlsson K: Purification of canine pancreatic secretory trypsin inhibitor and interaction in vitro with complexes of trypsin-alpha-macroglobulin. Scand J Clin Lab Invest 36:815-820,1976
7. Fukuda M, Fujiyama Y, Sasaki M, Andoh A, Bamba T, Fushiki T: Monitor peptide (rat pancreatic secretory trypsin inhibitor) directly stimulates the proliferation of the nontransformed intestinal epithelial cell line, IEC-6. Digestion 59:326-330,1998
8. Fushiki T, Kajiura H, Fukuoka S, Kido K, Semba T, Iwai K: Evidence for an intraluminal mediator in rat pancreatic enzyme secretion: reconstitution of the pancreatic response with dietary protein, trypsin and the monitor peptide. J Nutr 119:622-627,1989 9. Goke B, Printz H, Koop I, Rausch U, Richter G, Arnold R, Adler G: Endogenous CCK release and pancreatic growth in rats after feeding a proteinase inhibitor (camostate). Pancreas 1:509-515,1986
10. Graf R, Bimmler D: Biochemistry and biology of SPINK-PSTI and monitor peptide. Endocrinol Metab Clin North Am 35:333-43, ix,2006
11. Greene LJ, DiCarlo JJ, Sussman AJ, Bartelt DC: Two trypsin inhibitors from porcine pancreatic juice. J Biol Chem 243:1804-1815,1968
12. Guan D, Ohta H, Tawil T, Liddle RA, Green GM: CCK-releasing activity of rat intestinal secretion: effect of atropine and comparison with monitor peptide. Pancreas 5:677-684,1990
13. Herzig KH, Schon I, Tatemoto K, Ohe Y, Li Y, Folsch UR, Owyang C: Diazepam binding inhibitor is a potent cholecystokinin-releasing peptide in the intestine. Proc Natl Acad Sci U S A 93:7927-7932,1996
14. Iwai K, Fukuoka S, Fushiki T, Tsujikawa M, Hirose M, Tsunasawa S, Sakiyama F: Purification and sequencing of a trypsin-sensitive cholecystokinin-releasing peptide from rat pancreatic juice. Its homology with pancreatic secretory trypsin inhibitor. J Biol Chem 262:8956-8959,1987
15 Iwai K, Fushiki T, Fukuoka S: Pancreatic enzyme secretion mediated by novel peptide: monitor peptide hypothesis. Pancreas 3:720-728,1988
16. Kikuchi N, Nagata K, Yoshida N, Ogawa M: The multiplicity of human pancreatic secretory trypsin inhibitor. J Biochem 98:687-694,1985
17. Komarnytsky S, Cook A, Raskin I: Potato protease inhibitors inhibit food intake and increase circulating cholecystokinin levels by a trypsin-dependent mechanism. Int J Obes (Lond) 35:236-243,2011
18. Li Y, Hao Y, Owyang C: Diazepam-binding inhibitor mediates feedback regulation of pancreatic secretion and postprandial release of cholecystokinin. J Clin Invest 105:351-359,2000
19. Liddle RA, Goldfine ID, Williams JA: Bioassay of plasma cholecystokinin in rats: effects of food, trypsin inhibitor, and alcohol. Gastroenterology 87:542-549,1984
20. Liddle RA, Misukonis MA, Pacy L, Balber AE: Cholecystokinin cells purified by fluorescence-activated cell sorting respond to monitor peptide with an increase in intracellular calcium. Proc Natl Acad Sci U S A 89:5147-5151,1992
21. Liddle RA: Regulation of cholecystokinin secretion by intraluminal releasing factors. Am J Physiol 269:G319-27,1995
22. Lin YZ, Isaac DD, Tam JP: Synthesis and properties of cholecystokinin-releasing peptide (monitor peptide), a 61-residue trypsin inhibitor. Int J Pept Protein Res 36:433-439,1990
23. Longnecker DS: Interface between adaptive and neoplastic growth in the pancreas. Gut 28 Suppl:253-258,1987
24. Lu L, Louie D, Owyang C: A cholecystokinin releasing peptide mediates feedback regulation of pancreatic secretion. Am J Physiol 256:G430-435,1989
25. Marchbank T, Freeman TC, Playford RJ: Human pancreatic secretory trypsin inhibitor. Distribution, actions and possible role in mucosal integrity and repair. Digestion 59:167-174,1998
26. Miyasaka K, Nakamura R, Funakoshi A, Kitani K: Stimulatory effect of monitor peptide and human pancreatic secretory trypsin inhibitor on pancreatic secretion and cholecystokinin release in conscious rats. Pancreas 4:139-144,1989a
27. Miyasaka K, Funakoshi A, Nakamura R, Kitani K, Uda K, Murata A, Ogawa M: Differences in stimulatory effects between rat pancreatic secretory trypsin inhibitor-61 and -56 on rat pancreas. Jpn J Physiol 39:891-899,1989b
28. Miyasaka K, Guan DF, Liddle RA, Green GM: Feedback regulation by trypsin: evidence for intraluminal CCK-releasing peptide. Am J Physiol 257:G175-81,1989c
29. Miyasaka K, Funakoshi A: Luminal feedback regulation, monitor peptide, CCK-releasing peptide, and CCK receptors. Pancreas 16:277-283,1998
30. Obourn JD, Frame SR, Chiu T, Solomon TE, Cook JC: Evidence that A8947 enhances pancreas growth via a trypsin inhibitor mechanism. Toxicol Appl Pharmacol 146:116-126,1997
31. Owyang C: Negative feedback control of exocrine pancreatic secretion: role of cholecystokinin and cholinergic pathway. J Nutr 124:1321S-1326S,1994
32. Owyang C: Discovery of a cholecystokinin-releasing peptide: biochemical characterization and physiological implications. Chin J Physiol 42:113-120,1999
33. Playford RJ, King AW, Deprez PH, De-Belleroche J, Freeman TC, Calam J: Effects of diet and the cholecystokinin antagonist; devazepide (L364,718) on CCK mRNA, and tissue and plasma CCK concentrations. Eur J Clin Invest 23:641-647,1993
34. Pubols MH, Bartelt DC, Greene LJ: Trypsin inhibitor from human pancreas and pancreatic juice. J Biol Chem 249:2235-2242,1974
35. Rehfeld JF: Cholecystokinin-from local gut hormone to ubiquitous messenger. Front Endocrinol (Lausanne) 8:47,2017
36. Singer MV, Niebergall-Roth E: Secretion from acinar cells of the exocrine pancreas: role of enteropancreatic reflexes and cholecystokinin. Cell Biol Int 33:1-9,2009
37. Spannagel AW, Green GM, Guan D, Liddle RA, Faull K, Reeve JR Jr: Purification and characterization of a luminal cholecystokinin-releasing factor from rat intestinal secretion. Proc Natl Acad Sci U S A 93:4415-4420,1996
38. Tashiro M, Samuelson LC, Liddle RA, Williams JA: Calcineurin mediates pancreatic growth in protease inhibitor-treated mice. Am J Physiol Gastrointest Liver Physiol 286:G784-790,2004
39. Tsuzuki S, Fushiki T, Kondo A, Murayama H, Sugimoto E: Effect of a high-protein diet on the gene expression of a trypsin-sensitive, cholecystokinin-releasing peptide (monitor peptide) in the pancreas. Eur J Biochem 199:245-252,1991
40 Tsuzuki S, Miura Y, Fushiki T, Oomori T, Satoh T, Natori Y, Sugimoto E: Molecular cloning and characterization of genes encoding rat pancreatic cholecystokinin (CCK)-releasing peptide (monitor peptide) and pancreatic secretory trypsin inhibitor (PSTI). Biochim Biophys Acta 1132:199-202,1992
41. Voet D, Voet JG: Biochemistry (2nd ed.). John Wiley & Sons (pp) 396-400,1995
42. Wang BJ, Cui ZJ: How does cholecystokinin stimulate exocrine pancreatic secretion? From birds, rodents, to humans. Am J Physiol Regul Integr Comp Physiol 292:R666-78,2007
43. Wang Y, Prpic V, Green GM, Reeve JR Jr, Liddle RA: Luminal CCK-releasing factor stimulates CCK release from human intestinal endocrine and STC-1 cells. Am J Physiol Gastrointest Liver Physiol 282:G16-22,2002
44. Yamanishi R, Kotera J, Fushiki T, Soneda T, Iwanaga T, Sugimoto E: Characteristic and localization of the monitor peptide receptor. Biosci Biotechnol Biochem 57:1153-1156,1993a
45. Yamanishi R, Kotera J, Fushiki T, Soneda T, Saitoh T, Oomori T, Satoh T, Sugimoto E: A specific binding of the cholecystokinin-releasing peptide (monitor peptide) to isolated rat small-intestinal cells. Biochem J 291 ( Pt 1):57-63,1993b